A biochemical reaction

Equation
S-Adenosyl-L-methionine + Dimethyl sulfide <=> S-Adenosyl-L-homocysteine + Trimethylsulfonium

Compounds
  S-Adenosyl-L-methionine (C00019, C15H22N6O5S)
  S-Adenosyl-L-homocysteine (C00021, C14H20N6O5S)
  Dimethyl sulfide (C00580, C2H6S)
  Trimethylsulfonium (C01008, C3H9S)

Substrate-product pairs
  S-Adenosyl-L-methionine / S-Adenosyl-L-homocysteine (RC00003)
  Dimethyl sulfide / Trimethylsulfonium (RC00124)

Name of this reaction: S-adenosyl-L-methionine:dimethyl-sulfide S-methyltransferase
KEGG reaction R02572

Enzymes
  thioether S-methyltransferase (EC 2.1.1.96)

Cross-references
  RHEA: 19616
